torulene
Mus musculus, Comparative Toxicogenomics Database, MeSH C078922

Torulene results in increased expression of mRNA:
- Bax, Casp3, Casp8, Casp9 (PMID 26742427)

Torulene results in decreased expression of mRNA:
- Bcl2 (PMID 26742427)
